EC 2.5.1.29: geranylgeranyl diphosphate synthase (BRENDA) (part 1 of 8)
Reaction: (2E,6E)-farnesyl diphosphate + isopentenyl diphosphate = diphosphate + geranylgeranyl diphosphate
Class: Transferases > Transferring alkyl or aryl groups, other than methyl groups > Transferring alkyl or aryl groups, other than methyl groups (only sub-subclass identified to date)
Synonyms: CcGGDPS1, CcGGDPS2, CrtE, DR1395, EgcrtE, farnesyl diphosphate/geranylgeranyl diphosphate synthase, farnesyl-diphosphate/geranylgeranyldiphosphate, farnesyltransferase, geranylgeranyl diphosphate synthase, geranylgeranyl diphosphate synthase 1, geranylgeranyl diphosphate synthase 11, geranylgeranyl pyrophosphate synthase, geranylgeranyl pyrophosphate synthetase, geranylgeranyl-PP synthetase, geranylgeranyl-pyrophosphate synthase, GGDPS, GGPP synthase, GGPP-S, GGPPase, GGPPS, GGPPS 1, GGPPS 191, GGPPS 2, GGPPS 3, GGPPS 595, GGPPS 727, GGPPS1, GGPPS11, GGPS, Ggps1, GGs1, GgsA, GgsB, GGSP1, gps, IbGGPS, IdsA, isoprenyl diphosphate synthase, leaf-specific geranylgeranyl pyrophosphate synthase, More, PaxG, PfFPPS, PfGGPPS, Saci_0092, short-chain type-III GGPP, synthetase, geranylgeranyl pyrophosphate, TgFPPS, Tk-IdsA, trans-prenyl diphosphate synthase, type II geranylgeranyl diphosphate synthase, type-III geranylgeranyl pyrophosphate synthase, type-III GGPPS
BRENDA pathways: isoprenoid biosynthesis
KEGG pathways: Biosynthesis of secondary metabolites; Terpenoid backbone biosynthesis
MetaCyc pathways: (3R)-linalool biosynthesis; (3S)-linalool biosynthesis; all-trans-farnesol biosynthesis; bisabolene biosynthesis (engineered); brassicicene C biosynthesis; fusicoccin A biosynthesis; geranyl diphosphate biosynthesis; geranylgeranyl diphosphate biosynthesis; ipsdienol biosynthesis; linalool biosynthesis I; methyl phomopsenoate biosynthesis; mono-trans, poly-cis decaprenyl phosphate biosynthesis; ophiobolin F biosynthesis; paspaline biosynthesis; plaunotol biosynthesis; rubber biosynthesis; stellatic acid biosynthesis; trans, trans-farnesyl diphosphate biosynthesis; viridicatumtoxin biosynthesis

Protein in Homo sapiens: studied in [Szabo 2002, Wiemer 2007, Kavanagh 2006, Miyagi 2007, Dudakovic 2008, Wiemer 2011, Zhou 2014]; recombinant [Wiemer 2008]; GGPS1 (O95749) [K-M Chen 2008, Wills 2015, Foust 2016, Ohya 2015, Wang 2018, Lacbay 2018, Han 2019, Lisnyansky 2019]; Korean women [Choi 2010]
Natural substrates and products in Homo sapiens: (E,E)-farnesyl diphosphate + isopentenyl diphosphate -> geranylgeranyl diphosphate + diphosphate [Szabo 2002]; geranyl diphosphate + 2 isopentenyl diphosphate -> geranylgeranyl diphosphate + 2 diphosphate [Szabo 2002]; trans,trans-farnesyl diphosphate + isopentenyl diphosphate -> diphosphate + geranylgeranyl diphosphate (the enzyme participates in the mevalonate pathway, overview, enzyme inhibition leads to enhanced depletion of intracellular geranylgeranyl diphosphate relative to the nitrogenous bisphosphonate, overview) [Wiemer 2007]; trans,trans-farnesyl diphosphate + isopentenyl diphosphate -> diphosphate + geranylgeranyl diphosphate (the enzyme takes part in the mevalonate pathway of isoprenoid synthesis, and plays a crucial role in cell survival, overview) [Kavanagh 2006]; (2E,6E)-farnesyl diphosphate + isopentenyl diphosphate -> diphosphate + geranylgeranyl diphosphate [Wiemer 2011, Wills 2015, Zhou 2014, Ohya 2015, Han 2019]; enzyme geranylgeranyl diphosphate synthase catalyzes the sequential condensation of isopentenyl diphosphates with the allylic substrates dimethylallyl diphosphate (DMAPP), geranyl diphosphate (GPP), or both to produce geranylgeranyl diphosphate (GGPP) [Ohya 2015]
Substrates and products in Homo sapiens: trans,trans-farnesyl diphosphate + isopentenyl diphosphate -> diphosphate + geranylgeranyl diphosphate [Wiemer 2007, Wiemer 2008]; trans,trans-farnesyl diphosphate + isopentenyl diphosphate -> diphosphate + geranylgeranyl diphosphate (tight binding substrate and product structures, overview) [Kavanagh 2006]; geranyl diphosphate + 3-desmethylisopentenyl diphosphate -> diphosphate + 3-desmethylfarnesyl diphosphate (i.e. but-3-enyl diphosphate) [Ohya 2015]; geranyl diphosphate + 3-ethylbut-3-enyl diphosphate -> diphosphate + 3-ethylfarnesyl diphosphate [Ohya 2015]; geranyl diphosphate + 3-propylbut-3-enyl diphosphate -> diphosphate + 3-propylfarnesyl diphosphate [Ohya 2015]; enzyme substrate specificity in reactions using 3-alkyl analogues of isopentenyl diphosphate as substrate, overview. No activity with 3-butylbut-3-enyl diphosphate [Ohya 2015]
Metals and ions in Homo sapiens: Mg2+ [Wiemer 2007, Kavanagh 2006]; Zn2+ [Wiemer 2007]; Mg2+ (required) [Zhou 2014, Ohya 2015]; Mg2+ (bisphosphonate binding depends on coordination by Mg2+. Three Mg2+ ions are involved in bisphosphonate-protein interactions. Mg2+ ions are vital for drug binding and provide a structural basis for future computational design of geranylgeranyl diphosphate inhibitors) [Lisnyansky 2019]
Activators (+) in Homo sapiens: Tween 20 (at 0.2%) [Kavanagh 2006]
Inhibitors (-) in Homo sapiens: 3-azafarnesyl diphosphate (0.00074 mM, 50% inhibition) [Szabo 2002]; 3-azageranyl diphosphate (0.24 mM, 50% inhibition) [Szabo 2002]; 3-azageranylgeranyl diphosphate (0.00014 mM, 50% inhibition) [Szabo 2002]; 3-azahomofarnesyl diphosphate (0.00031 mM, 50% inhibition) [Szabo 2002]; 3-azahomogeranylgeranyl diphosphate (0.00037 mM, 50% inhibition) [Szabo 2002]; homorisedronate (i.e. NE58051, 0.41 mM, 50% inhibition) [Szabo 2002]; ibandronate (0.083 mM, 50% inhibition) [Szabo 2002]; geranylgeranyl diphosphate synthase is inhibited by a variety of bisphosphonates [Szabo 2002]; pamidronate (0.18 mM, 50% inhibition) [Szabo 2002]; risedronate (i.e. NE58095, 0.35 mM, 50% inhibition) [Szabo 2002]; 1-hydroxydecane-1,1-bisphosphonate (IC50: 720 nM) [Wiemer 2007]; digeranyl bisphosphonate (IC50: 200 nM) [Wiemer 2007]; potency and specificity of bisphosphonate enzyme inhibitors [Wiemer 2007]; zoledronate (weak inhibition, IC50: 0.1 mM, above) [Wiemer 2007]; EDTA [Kavanagh 2006]; geranylgeranyl diphosphate (competitive product inhibition) [Kavanagh 2006]; nitrogen-containing bisphosphonates [Kavanagh 2006]; (2E,6E)-farnesyl-bis(phosphonic acid) (both inhibition of in vitro reaction as well as of cellular geranylgeranylation) [Wiemer 2008]; (2E,6E)-farnesyl-geranyl-bis(phosphonic acid) (both inhibition of in vitro reaction as well as of cellular geranylgeranylation) [Wiemer 2008]; (2E,6Z)-farnesyl-bis(phosphonic acid) (both inhibition of in vitro reaction as well as of cellular geranylgeranylation) [Wiemer 2008]; (3E,7Z)-4,8,12-trimethyl-1-phosphonitotrideca-3,7,11-trienylphosphonate [Wiemer 2008]; (3Z,7E)-4,8,12-trimethyl-1-phosphonitotrideca-3,7,11-trienylphosphonate [Wiemer 2008]; (3Z,7Z)-4,8,12-trimethyl-1-phosphonitotrideca-3,7,11-trienylphosphonate [Wiemer 2008]; (6Z,11E)-2,6,12,16-tetramethylheptadeca-2,6,11,15-tetraene-9,9-diyldiphosphonate [Wiemer 2008]; (6Z,11Z)-2,6,12,16-tetramethylheptadeca-2,6,11,15-tetraene-9,9-diyldiphosphonate [Wiemer 2008]; (Z)-2,8,12-trimethyltrideca-2,7,11-triene-5,5-diyldiphosphonate [Wiemer 2008]; bis[(6E)-2,6-dimethylnona-2,6-diene-9,9-diyl]bis(phosphonic acid) (both inhibition of in vitro reaction as well as of cellular geranylgeranylation) [Wiemer 2008]; digeranyl bisphosphonate [Wiemer 2008]; digeranyl bisphosphonate (inhibition of geranylgeranyl diphosphate synthase induces apoptosis through multiple mechanisms and displays synergy with inhibition of other isoprenoid biosynthetic enzymes) [Dudakovic 2008]
Inhibitors (-) in Homo sapiens: 4-[(5-[[4-(3-chlorophenyl)-3-oxopiperazin-1-yl]methyl]-1H-imidazol-1-yl)methyl]benzonitrile (a dual prenyl transferase inhibitor that has advanced to clinical trials) [Wiemer 2011]; GGDPS inhibitors versus geranylgeranyl transferase inhibitors in cancer therapy, overview. The use of GGDPS inhibitors, thereby blocking prenylation of both sets of geranylgeranylated proteins, may be more effective than targeting either set alone through the use of a geranylgeranyl transferase I inhibitor or a geranylgeranyl transferase II inhibitor (such as the phosphonocarboxylate 3-PEHPC); statins inhibit the enzyme indirectly through feedback inhibition via inhibition of the first and rate-limiting step of isoprenoid biosynthesis, namely, conversion of HMG-CoA to mevalonate by HMG-CoA reductase. Geranylgeranyl diphosphate depletion (and consequently geranylgeranylation) is strongly linked to statin-induced apoptosis in several models. In endothelial cells, statins potentiate tumor necrosis factor-alpha-mediated apoptosis by blocking rhoA geranylgeranylation [Wiemer 2011]; N-([5-[(1H-imidazol-4-ylmethyl)amino]-2'-methylbiphenyl-2-yl]carbonyl)-L-leucine [Wiemer 2011]; nitrogeneous biphosphonates [Wiemer 2011]; [(6E,11E)-2,6,12,16-tetramethylheptadeca-2,6,11,15-tetraene-9,9-diyl]bis(phosphonic acid) [Wiemer 2011, Lacbay 2018]; [1-hydroxy-2-(1,1':4',1''-terphenyl-3-yl)ethane-1,1-diyl]bis(phosphonic acid) [Wiemer 2011]; [1-hydroxy-2-(pyridin-3-yl)ethane-1,1-diyl]bis(phosphonic acid) [Wiemer 2011]; (2-[1-[(3E)-4,8-dimethylnona-3,7-dien-1-yl]-1H-1,2,3-triazol-4-yl]ethane-1,1-diyl)bis(phosphonic acid) (identification of a potent triazole bisphosphonate inhibitor of geranylgeranyl diphosphate synthase with very good selectivity for this enzyme over farnesyl diphosphate synthase. This compound also potently disrupts geranylgeranylation and induces cytotoxicity in human myeloma cells at submicromolar levels, suggesting that it may serve as a lead compound for treatment of malignancies characterized by excessive protein secretion) [Wills 2015]; pamidronate [Wills 2015, Foust 2016]; risedronate [Wills 2015]; zoledronate [Wills 2015, Foust 2016]; [(6E)-2,6-dimethyl-10-[1-(4-methylpent-3-en-1-yl)-1H-1,2,3-triazol-4-yl]deca-2,6-diene-9,9-diyl]bis(phosphonic acid) [Wills 2015]; [2-[1-(4-methylpent-3-en-1-yl)-1H-1,2,3-triazol-4-yl]ethane-1,1-diyl]bis(phosphonic acid) [Wills 2015]; (2-[1-[(2E)-3,7-dimethylocta-2,6-dien-1-yl]-1H-1,2,3-triazol-4-yl]ethane-1,1-diyl)bis(phosphonic acid) (a mixture of olefin isomers) [Zhou 2014]
Inhibitors (-) in Homo sapiens: (E)-(2-(1-((3-methyl-3-(4-methylpent-3-en-1-yl)oxiran-2-yl)methyl)-1H-1,2,3-triazol-4-yl)ethane-1,1-diyl)bis(phosphonate) [Zhou 2014]; (E)-(2-(1-(3,7-dimethylocta-2,6-dien-1-yl)-1H-1,2,3-triazol-4-yl)ethane-1,1-diyl)bis(phosphonate) [Zhou 2014]; (Z)-(2-(1-((3-methyl-3-(4-methylpent-3-en-1-yl)oxiran-2-yl)methyl)-1H-1,2,3-triazol-4-yl)ethane-1,1-diyl)bis(phosphonate)digeranyl bisphosphonate (cell treatment with inhibitor DGBP results in the accumulation of unmodified Rap1a and Rab6) [Zhou 2014]; (Z)-(2-(1-(3,7-dimethylocta-2,6-dien-1-yl)-1H-1,2,3-triazol-4-yl)ethane-1,1-diyl)bis(phosphonate) [Zhou 2014]; evaluation of geranyl and neryl triazole bisphosphonates as inhibitors of geranylgeranyl diphosphate synthase, overview. Stereoselective synthesis of these triazoles through the use of epoxy azides for the cycloaddition reaction followed by regeneration of the desired olefin, a Z-olefin isomer is a potent and selective inhibitor of geranylgeranyl diphosphate synthase [Zhou 2014]; ((((6E,11E)-9-((((S)-3,7-dimethyloct-6-en-1-yl)oxy)((pivaloyloxy)methoxy)phosphoryl)-2,6,12,16-tetramethylheptadeca-2,6,11,15-tetraen-9-yl)phosphoryl)bis(oxy))bis(methylene)bis(2,2-dimethylpropanoate) [Foust 2016]; ((((E)-1((((S)-3,7-dimethyloct-6-en-1-yl)oxy)((pialoxy)methoxy)phosphoryl)-4,8-dimethylnona-3,7-dien-1-yl)phosphoryl)bis(oxy))bis(methylene)bis(2,2-dimethylpropanoate) [Foust 2016]; ((((E)-2-((((R)-3,7-dimethyloct-6-en-1-yl)oxy)((pivaloyloxy)methoxy)phosphoryl)-5,9-dimethyldeca-4,8-dien-2-yl)phosphoryl)bis(oxy))bis(methylene)bis(2,2-dimethylpropanoate) [Foust 2016]; ((((E)-2-((((S)-3,7-dimethyloct-6-en-1-yl)oxy)((pivaloyloxy)methoxy)phosphoryl)-5,9-dimethyldeca-4,8-dien-2-yl)phosphoryl)bis(oxy))bis(methylene)bis(2,2-dimethylpropanoate) [Foust 2016]; ((((E)-4-((((S)-3,7-dimethyloct-6-en-1-yl)oxy)((pivaloyloxy)methoxy)phosphoryl)-7,11-dimethyldodeca-1,6,10-trien-4-yl)phosphoryl)bis(oxy))bis(methylene)bis(2,2-dimethylpropanoate) [Foust 2016]; ((((E)-5-((((S)-3,7-dimethyloct-6-en-1-yl)oxy)((pivaloyloxy)methoxy)phosphoryl)-2,8,12-trimethyltrideca-2,7,11-trien-5-yl)phosphoryl)bis(oxy))bis(methylene)bis(2,2-dimethylpropanoate) [Foust 2016]; (3S)-3,7-dimethyloct-6-en-1-yl trimethyl [(6E)-2,6-dimethyldeca-2,6-diene-9,9-diyl]bis(phosphonate) [Foust 2016]; (E)-dimethyl (4,8-dimethylnona-3,7-dien-1-yl)phosphonate [Foust 2016]; (E)-methyl (4,8-dimethylnona-3,7-dien-1-yl)phosphonochloridate [Foust 2016]; (R)-3,7-dimethyloct-6-en-1-yl methyl ((E)-1-(dimethoxyphosphoryl)-4,8-dimethylnona-3,7-dien-1-yl)phosphonate [Foust 2016]
Inhibitors (-) in Homo sapiens: (R)-3,7-dimethyloct-6-en-1-yl methyl ((E)-2-(dimethoxyphosphoryl)-5,9-dimethyldeca-4,8-dien-2-yl)phosphonate [Foust 2016]; (R)-3,7-dimethyloct-6-en-1-yl methyl ((E)-4,8-dimethylnona-3,7-dien-1-yl)phosphonate [Foust 2016]; (S)-3,7-dimethyloct-6-en-1-yl methyl ((6E,11E)-9-(dimethoxyphosphoryl)-2,6,12,16-tetramethylheptadeca-2,6,11,15-tetraen-9-yl)phosphonate [Foust 2016]; (S)-3,7-dimethyloct-6-en-1-yl methyl ((E)-1-(dimethoxyphosphoryl)-4,8-dimethylnona-3,7-dien-1-yl)phosphonate [Foust 2016]; (S)-3,7-dimethyloct-6-en-1-yl methyl ((E)-4,8-dimethylnona-3,7-dien-1-yl)phosphonate [Foust 2016]; (S)-3,7-dimethyloct-6-en-1-yl methyl ((E)-4-(dimethoxyphosphoryl)-7,11-dimethyldodeca-1,6,10-trien-4-yl)phosphonate [Foust 2016]; (S)-3,7-dimethyloct-6-en-1-yl methyl ((E)-5-(dimethoxyphosphoryl)-2,8,12-trimethyltrideca-2,7,11-trien-5-yl)phosphonate [Foust 2016]; pivaloyloxymethyl prodrugs of several compounds based on a motif , prepared with one isoprenoid chain on the alpha-carbon, a second included as a phosphonate ester, and the potential for a third at the alpha-carbon, are prepared and the resulting compounds are tested for their ability to disrupt protein geranylgeranylation and induce cytotoxicity in myeloma cells. The enzyme GGDPS inhibition demonstrate a structurefunction relationship which is dependent on the nature of the alkyl group at the alpha-carbon. Cytotoxicity of the compounds in myeloma cells, overview [Foust 2016]; (((2-(3-((3-fluoro-4-methoxyphenyl)carbamoyl)phenyl)-thieno[2,3-d]pyrimidin-4-yl)amino)methylene)bis-(phosphonic acid) [Lacbay 2018]; (((2-(3-((4-methoxyphenyl)carbamoyl)phenyl)thieno[2,3-d]-pyrimidin-4-yl)amino)methylene)bis(phosphonic acid) [Lacbay 2018]; (((2-(3-(4-fluorobenzamido)phenyl)thieno[2,3-d]pyrimidin-4-yl)amino)methylene)bis(phosphonic acid) [Lacbay 2018]; (((2-(3-(4-methoxybenzamido)phenyl)thieno[2,3-d]-pyrimidin-4-yl)amino)methylene)bis(phosphonic acid) [Lacbay 2018]; (((2-(3-(4-methylbenzamido)phenyl)thieno[2,3-d]-pyrimidin-4-yl)amino)methylene)bis(phosphonic acid) [Lacbay 2018]; (((2-(3-(phenylcarbamoyl)phenyl)thieno[2,3-d]pyrimidin-4-yl)amino)methylene)bis(phosphonic acid) [Lacbay 2018]; (((2-(3-benzamidophenyl)thieno[2,3-d]pyrimidin-4-yl)-amino)methylene)bis(phosphonic acid) [Lacbay 2018]; [([6-[4-(trifluoromethyl)phenyl]thieno[2,3-d]pyrimidin-4-yl]amino)methylene]bis(phosphonic acid) [Lacbay 2018]; [[(2-phenylthieno[2,3-d]pyrimidin-4-yl)amino]methylene]bis(phosphonic acid) [Lacbay 2018]; [[(5,6-dihydrothieno[2,3-d]pyrimidin-4-yl)amino]methylene]bis(phosphonic acid) [Lacbay 2018]
Inhibitors (-) in Homo sapiens: [[(6-phenylthieno[2,3-d]pyrimidin-4-yl)amino]methylene]bis(phosphonic acid) [Lacbay 2018]; (4aR,10aS)-4a-[5-(4-bromophenyl)-1,3,4-oxadiazol-2-yl]-5,6-dihydroxy-1,1-dimethyl-7-(propan-2-yl)-2,3,4,4a,10,10a-hexahydrophenanthren-9(1H)-one [Han 2019]; (4aR,10aS)-4a-[5-[(1R)-1-aminoethyl]-1,3,4-oxadiazol-2-yl]-5,6-dihydroxy-1,1-dimethyl-7-(propan-2-yl)-2,3,4,4a,10,10a-hexahydrophenanthren-9(1H)-one [Han 2019]; (4bR,8aS)-4b-(5-acetyl-1,3,4-oxadiazol-2-yl)-8,8-dimethyl-2-(propan-2-yl)-5,6,7,8,8a,9-hexahydrophenanthrene-3,4,10(4bH)-trione [Han 2019]; (4bR,8aS)-4b-(5-tert-butyl-1,3,4-oxadiazol-2-yl)-8,8-dimethyl-2-(propan-2-yl)-5,6,7,8,8a,9-hexahydrophenanthrene-3,4,10(4bH)-trione [Han 2019]; (4bR,8aS)-4b-(5-[(1S)-1-[(hydroxymethyl)amino]ethyl]-1,3,4-oxadiazol-2-yl)-8,8-dimethyl-2-(propan-2-yl)-4b,5,6,7,8,8a,9,10-octahydrophenanthrene-3,4-diol [Han 2019]; 12-hydroxy-11,20-epoxyabieta-8(14),9(11),12-trien-20-one [Han 2019]; 2-[11,12-dihydroxy-20-oxoabieta-8(14),9(11),12-trien-20-yl]hydrazine-1-carboxamide [Han 2019]; 6,20-epoxyabieta-8,13-diene-7,11,12,20-tetrone [Han 2019]; 7,20-epoxyabieta-8,13-diene-11,12-dione [Han 2019]; methyl 11,12-dihydroxy-7-(phenylsulfanyl)abieta-8(14),9(11),12-trien-20-oate [Han 2019]; methyl 11,12-dihydroxy-7-methoxyabieta-8(14),9(11),12-trien-20-oate [Han 2019]; methyl 11,12-dihydroxy-7-oxoabieta-8(14),9(11),12-trien-20-oate [Han 2019]; methyl 11,12-dihydroxyabieta-8(14),9(11),12-trien-20-oate [Han 2019]; methyl 7-[(2-hydroxyethyl)sulfanyl]-11,12-dioxoabieta-8,13-dien-20-oate [Han 2019]; N-acetyl-S-((4aR,10aS)-5,6-dihydroxy-7-isopropyl-4a-(methoxycarbonyl)-1,1-dimethyl-1,2,3,4,4a,9,10,10a-octahydrophenanthren-9-yl)-L-cysteine [Han 2019]; N-benzyl-11,12-dihydroxyabieta-8(14),9(11),12-trien-20-amide [Han 2019]; N-cycloheptyl-11,12-dihydroxyabieta-8(14),9(11),12-trien-20-amide [Han 2019]; tert-butyl [(1S)-1-[5-[(4aR,10aS)-5,6-dihydroxy-1,1-dimethyl-7-(propan-2-yl)-1,3,4,9,10,10a-hexahydrophenanthren-4a(2H)-yl]-1,3,4-oxadiazol-2-yl]ethyl]carbamate [Han 2019]
Ki in Homo sapiens: 0.025 mM for geranylgeranyl diphosphate (pH 7.7, 37°C, recombinant enzyme, versus trans,trans-farnesyl diphosphate) [Kavanagh 2006]
IC50 in Homo sapiens: 0.0002 mM for digeranyl bisphosphonate (IC50: 200 nM) [Wiemer 2007]; 0.00072 mM for 1-hydroxydecane-1,1-bisphosphonate (IC50: 720 nM) [Wiemer 2007]; 0.1 mM for zoledronate (weak inhibition, IC50: 0.1 mM, above) [Wiemer 2007]; 0.0001 mM for (2E,6E)-farnesyl-bis(phosphonic acid) (pH 7.5, 37°C) [Wiemer 2008]; 0.0002 mM for digeranyl bisphosphonate [Wiemer 2008]; 0.0002 mM for bis[(6E)-2,6-dimethylnona-2,6-diene-9,9-diyl]bis(phosphonic acid) (pH 7.5, 37°C) [Wiemer 2008]; 0.0003 mM for (2E,6E)-farnesyl-geranyl-bis(phosphonic acid) (pH 7.5, 37°C) [Wiemer 2008]; 0.0006 mM for (3E,7Z)-4,8,12-trimethyl-1-phosphonitotrideca-3,7,11-trienylphosphonate [Wiemer 2008]; 0.0006 mM for (2E,6Z)-farnesyl-bis(phosphonic acid) (pH 7.5, 37°C) [Wiemer 2008]; 0.003 mM for (6Z,11Z)-2,6,12,16-tetramethylheptadeca-2,6,11,15-tetraene-9,9-diyldiphosphonate [Wiemer 2008]; 0.006 mM for (6Z,11E)-2,6,12,16-tetramethylheptadeca-2,6,11,15-tetraene-9,9-diyldiphosphonate [Wiemer 2008]; 0.007 mM for (Z)-2,8,12-trimethyltrideca-2,7,11-triene-5,5-diyldiphosphonate [Wiemer 2008]; 0.04 mM for (3Z,7E)-4,8,12-trimethyl-1-phosphonitotrideca-3,7,11-trienylphosphonate [Wiemer 2008]; 0.07 mM for (3Z,7Z)-4,8,12-trimethyl-1-phosphonitotrideca-3,7,11-trienylphosphonate [Wiemer 2008]; 0.000045 mM for (2-[1-[(3E)-4,8-dimethylnona-3,7-dien-1-yl]-1H-1,2,3-triazol-4-yl]ethane-1,1-diyl)bis(phosphonic acid) (pH and temperature not specified in the publication) [Wills 2015]; 0.00038 mM for [(6E)-2,6-dimethyl-10-[1-(4-methylpent-3-en-1-yl)-1H-1,2,3-triazol-4-yl]deca-2,6-diene-9,9-diyl]bis(phosphonic acid) (pH and temperature not specified in the publication) [Wills 2015]; 0.00043 mM for [2-[1-(4-methylpent-3-en-1-yl)-1H-1,2,3-triazol-4-yl]ethane-1,1-diyl]bis(phosphonic acid) (pH and temperature not specified in the publication) [Wills 2015]; 0.00038 mM for (Z)-(2-(1-(3,7-dimethylocta-2,6-dien-1-yl)-1H-1,2,3-triazol-4-yl)ethane-1,1-diyl)bis(phosphonate) (pH 7.7, 22°C) [Zhou 2014]; 0.0022 mM for (2-[1-[(2E)-3,7-dimethylocta-2,6-dien-1-yl]-1H-1,2,3-triazol-4-yl]ethane-1,1-diyl)bis(phosphonic acid) (pH 7.7, 22°C) [Zhou 2014]; 0.017 mM for (E)-(2-(1-(3,7-dimethylocta-2,6-dien-1-yl)-1H-1,2,3-triazol-4-yl)ethane-1,1-diyl)bis(phosphonate) (pH 7.7, 22°C) [Zhou 2014]; 0.017 mM for (Z)-(2-(1-((3-methyl-3-(4-methylpent-3-en-1-yl)oxiran-2-yl)methyl)-1H-1,2,3-triazol-4-yl)ethane-1,1-diyl)bis(phosphonate)digeranyl bisphosphonate (pH 7.7, 22°C) [Zhou 2014]; 0.023 mM for (E)-(2-(1-((3-methyl-3-(4-methylpent-3-en-1-yl)oxiran-2-yl)methyl)-1H-1,2,3-triazol-4-yl)ethane-1,1-diyl)bis(phosphonate) (pH 7.7, 22°C) [Zhou 2014]
IC50 in Homo sapiens: 0.042 mM for (((2-(3-(4-fluorobenzamido)phenyl)thieno[2,3-d]pyrimidin-4-yl)amino)methylene)bis(phosphonic acid) (pH and temperature not specified in the publication, wild-type enzyme) [Lacbay 2018]; 0.049 mM for (((2-(3-(phenylcarbamoyl)phenyl)thieno[2,3-d]pyrimidin-4-yl)amino)methylene)bis(phosphonic acid) (pH and temperature not specified in the publication, mutant enzyme Y246D) [Lacbay 2018]; 0.049 mM for (((2-(3-(phenylcarbamoyl)phenyl)thieno[2,3-d]pyrimidin-4-yl)amino)methylene)bis(phosphonic acid) (pH and temperature not specified in the publication, wild-type enzyme) [Lacbay 2018]; 0.064 mM for (((2-(3-benzamidophenyl)thieno[2,3-d]pyrimidin-4-yl)-amino)methylene)bis(phosphonic acid) (pH and temperature not specified in the publication, mutant enzyme Y246D) [Lacbay 2018]; 0.064 mM for (((2-(3-benzamidophenyl)thieno[2,3-d]pyrimidin-4-yl)-amino)methylene)bis(phosphonic acid) (pH and temperature not specified in the publication, wild-type enzyme) [Lacbay 2018]; 0.082 mM for [[(2-phenylthieno[2,3-d]pyrimidin-4-yl)amino]methylene]bis(phosphonic acid) (pH and temperature not specified in the publication, wild-type enzyme) [Lacbay 2018]; 0.085 mM for (((2-(3-(4-methoxybenzamido)phenyl)thieno[2,3-d]-pyrimidin-4-yl)amino)methylene)bis(phosphonic acid) (pH and temperature not specified in the publication, mutant enzyme Y246D) [Lacbay 2018]; 0.085 mM for (((2-(3-(4-methoxybenzamido)phenyl)thieno[2,3-d]-pyrimidin-4-yl)amino)methylene)bis(phosphonic acid) (pH and temperature not specified in the publication, wild-type enzyme) [Lacbay 2018]; 0.086 mM for (((2-(3-((3-fluoro-4-methoxyphenyl)carbamoyl)phenyl)-thieno[2,3-d]pyrimidin-4-yl)amino)methylene)bis-(phosphonic acid) (pH and temperature not specified in the publication, wild-type enzyme) [Lacbay 2018]; 0.094 mM for [[(6-phenylthieno[2,3-d]pyrimidin-4-yl)amino]methylene]bis(phosphonic acid) (pH and temperature not specified in the publication, wild-type enzyme) [Lacbay 2018]; 0.1 mM for (((2-(3-(4-methylbenzamido)phenyl)thieno[2,3-d]-pyrimidin-4-yl)amino)methylene)bis(phosphonic acid) (pH and temperature not specified in the publication, mutant enzyme Y246D) [Lacbay 2018]; 0.1 mM for (((2-(3-(4-methylbenzamido)phenyl)thieno[2,3-d]-pyrimidin-4-yl)amino)methylene)bis(phosphonic acid) (pH and temperature not specified in the publication, wild-type enzyme) [Lacbay 2018]; 0.43 mM for [(6E,11E)-2,6,12,16-tetramethylheptadeca-2,6,11,15-tetraene-9,9-diyl]bis(phosphonic acid) (pH and temperature not specified in the publication, mutant enzyme Y246D) [Lacbay 2018]
IC50 in Homo sapiens: 0.43 mM for [(6E,11E)-2,6,12,16-tetramethylheptadeca-2,6,11,15-tetraene-9,9-diyl]bis(phosphonic acid) (pH and temperature not specified in the publication, wild-type enzyme) [Lacbay 2018]; 1.5 mM for [([6-[4-(trifluoromethyl)phenyl]thieno[2,3-d]pyrimidin-4-yl]amino)methylene]bis(phosphonic acid) (pH and temperature not specified in the publication, wild-type enzyme) [Lacbay 2018]; 75 mM for (((2-(3-((4-methoxyphenyl)carbamoyl)phenyl)thieno[2,3-d]-pyrimidin-4-yl)amino)methylene)bis(phosphonic acid) (pH and temperature not specified in the publication, mutant enzyme Y246D) [Lacbay 2018]; 75 mM for (((2-(3-((4-methoxyphenyl)carbamoyl)phenyl)thieno[2,3-d]-pyrimidin-4-yl)amino)methylene)bis(phosphonic acid) (pH and temperature not specified in the publication, wild-type enzyme) [Lacbay 2018]; 0.0055 mM for methyl 11,12-dihydroxy-7-(phenylsulfanyl)abieta-8(14),9(11),12-trien-20-oate (pH 7.5, 23°C) [Han 2019]; 0.0109 mM for (4bR,8aS)-4b-(5-tert-butyl-1,3,4-oxadiazol-2-yl)-8,8-dimethyl-2-(propan-2-yl)-5,6,7,8,8a,9-hexahydrophenanthrene-3,4,10(4bH)-trione (pH 7.5, 23°C) [Han 2019]; 0.0123 mM for (4bR,8aS)-4b-(5-acetyl-1,3,4-oxadiazol-2-yl)-8,8-dimethyl-2-(propan-2-yl)-5,6,7,8,8a,9-hexahydrophenanthrene-3,4,10(4bH)-trione (pH 7.5, 23°C) [Han 2019]; 0.0147 mM for 12-hydroxy-11,20-epoxyabieta-8(14),9(11),12-trien-20-one (pH 7.5, 23°C) [Han 2019]; 0.0152 mM for methyl 11,12-dihydroxyabieta-8(14),9(11),12-trien-20-oate (pH 7.5, 23°C) [Han 2019]; 0.0154 mM for N-acetyl-S-((4aR,10aS)-5,6-dihydroxy-7-isopropyl-4a-(methoxycarbonyl)-1,1-dimethyl-1,2,3,4,4a,9,10,10a-octahydrophenanthren-9-yl)-L-cysteine (pH 7.5, 23°C) [Han 2019]; 0.0169 mM for 7,20-epoxyabieta-8,13-diene-11,12-dione (pH 7.5, 23°C) [Han 2019]; 0.0232 mM for 6,20-epoxyabieta-8,13-diene-7,11,12,20-tetrone (pH 7.5, 23°C) [Han 2019]; 0.0347 mM for N-cycloheptyl-11,12-dihydroxyabieta-8(14),9(11),12-trien-20-amide (pH 7.5, 23°C) [Han 2019]; 0.0354 mM for methyl 11,12-dihydroxy-7-methoxyabieta-8(14),9(11),12-trien-20-oate (pH 7.5, 23°C) [Han 2019]; 0.0375 mM for tert-butyl [(1S)-1-[5-[(4aR,10aS)-5,6-dihydroxy-1,1-dimethyl-7-(propan-2-yl)-1,3,4,9,10,10a-hexahydrophenanthren-4a(2H)-yl]-1,3,4-oxadiazol-2-yl]ethyl]carbamate (pH 7.5, 23°C) [Han 2019]; 0.0378 mM for N-benzyl-11,12-dihydroxyabieta-8(14),9(11),12-trien-20-amide (pH 7.5, 23°C) [Han 2019]; 0.0379 mM for 2-[11,12-dihydroxy-20-oxoabieta-8(14),9(11),12-trien-20-yl]hydrazine-1-carboxamide (pH 7.5, 23°C) [Han 2019]; 0.04 mM for (4aR,10aS)-4a-[5-(4-bromophenyl)-1,3,4-oxadiazol-2-yl]-5,6-dihydroxy-1,1-dimethyl-7-(propan-2-yl)-2,3,4,4a,10,10a-hexahydrophenanthren-9(1H)-one (pH 7.5, 23°C) [Han 2019]
IC50 in Homo sapiens: 0.0432 mM for (4bR,8aS)-4b-(5-[(1S)-1-[(hydroxymethyl)amino]ethyl]-1,3,4-oxadiazol-2-yl)-8,8-dimethyl-2-(propan-2-yl)-4b,5,6,7,8,8a,9,10-octahydrophenanthrene-3,4-diol (pH 7.5, 23°C) [Han 2019]; 0.0436 mM for methyl 11,12-dihydroxy-7-oxoabieta-8(14),9(11),12-trien-20-oate (pH 7.5, 23°C) [Han 2019]; 0.0459 mM for methyl 7-[(2-hydroxyethyl)sulfanyl]-11,12-dioxoabieta-8,13-dien-20-oate (pH 7.5, 23°C) [Han 2019]; 0.0494 mM for (4aR,10aS)-4a-[5-[(1R)-1-aminoethyl]-1,3,4-oxadiazol-2-yl]-5,6-dihydroxy-1,1-dimethyl-7-(propan-2-yl)-2,3,4,4a,10,10a-hexahydrophenanthren-9(1H)-one (pH 7.5, 23°C) [Han 2019]
KM in Homo sapiens: steady-state kinetics, recombinant enzyme [Kavanagh 2006]; 0.003 mM for isopentenyl diphosphate (pH 7.7, 37°C, recombinant enzyme) [Kavanagh 2006]; 0.0042 mM for trans,trans-farnesyl diphosphate (pH 7.7, 37°C, recombinant enzyme) [Kavanagh 2006]
kcat in Homo sapiens: 0.204 s-1 for trans,trans-farnesyl diphosphate (pH 7.7, 37°C, recombinant enzyme) [Kavanagh 2006]
Specific activity in Homo sapiens: 0.133 µmol/min/mg (purified recombinant enzyme) [Wiemer 2007]
Function in Homo sapiens: physiological function (the primary cellular use of geranylgeranyl diphosphate in humans is post-translational incorporation into proteins, a process known as geranylgeranylation. proteins modified post-translationally by geranylgeranylation are implicated in numerous cellular processes related to human disease, e.g. geranylgeranylation of Rab27B is required for the formation of xenograft tumors in the breast cancer cell line MCF-7. Isoprenoids regulate geranylgeranyl diphosphate synthesis through several feedback mechanisms, overview) [Wiemer 2011]; enzyme-substrate docking using the crystal structure of human GGPPase, PDB ID 2Q80PDB [Ohya 2015]; malfunction (knockdown of geranylgeranyl diphosphate synthase inhibits the migration and invasion of lung adenocarcinoma cells, but does not affect cell proliferation and apoptosis. Geranylgeranyl diphosphate synthase inhibition significantly increases the expression of E-cadherin and reduces the expression of N-cadherin and vimentin in lung adenocarcinoma cells. In addition, the Rac1/Cdc42 geranylgeranylation is reduced by geranylgeranyl diphosphate synthase knockdown) [Wang 2018]; drug target (the enzyme is a target for treating bone resorption diseases and some cancers) [Han 2019]; metabolism (the enzyme is involved in the mevalonate pathway) [Lisnyansky 2019]
Expression in Homo sapiens: down-regulated (the enzyme is down-regulated in SPCA-1, PC9 and A549 cells using siRNA) [Wang 2018]; up-regulated (enzyme expression is significantly increased in lung adenocarcinoma tissues compared to that in adjacent normal tissues) [Wang 2018]; up-regulated (overexpression of geranylgeranyl diphosphate synthase contributes to tumour metastasis and correlates with poor prognosis of lung adenocarcinoma) [Wang 2018]; up-regulated (the enzyme is up-regulated in A549 cells using an adenoviral vector) [Wang 2018]
Localisation in Homo sapiens: cytosol [Wiemer 2011]
Source tissue in Homo sapiens: RPMI-8226 cell (myeloma cell line) [Wiemer 2007]; K-562 cell [Dudakovic 2008]; endothelial cell [Wiemer 2011]; myeloma cell [Wills 2015, Zhou 2014, Foust 2016]; RPMI-8226 cell [Wills 2015, Zhou 2014]; A-549 cell [Wang 2018]; PC-9 cell [Wang 2018]; SPCA-1 cell [Wang 2018]; pancreatic cancer cell line [Han 2019]
Post-translational modification in Homo sapiens: lipoprotein (proteins modified post-translationally by geranylgeranylation have been implicated in numerous cellular processes related to human disease, e.g. geranylgeranylation of Rab27B is required for the formation of xenograft tumors in the breast cancer cell line MCF-7) [Wiemer 2011]
Variants in Homo sapiens: women with 2 deletion alleles of GGPS1 -8188A ins/del (rs3840452) have significantly higher femoral neck bone marrow densitiy at baseline compared with those with one or no deletion allele. The response rate of women with 2 deletion alleles of GGPS1 -8188A ins/del (28.6%) is significantly lower than the rate of women with one or no deletion allele. Women with 2 deletion alleles of GGPS1 -8188A ins/del have 7fold higher risk of non-response to bisphosphonate therapy compared with women with other genotypes in GGPS1 -8188. Other polymorphisms in or GGPS1 are not associated with lumbar spine bone marrow density or femoral neck bon marrow density [Choi 2010]
Subunits in Homo sapiens: hexamer (three dimers join together to form a propeller-bladed hexameric molecule, quaternary structure, overview) [Kavanagh 2006]; octamer (the active form of GGPS in the solution is an octamer (comprising of four dimers) rather than hexamer or dimer) [Miyagi 2007]; dimer [Lacbay 2018]
Molecular weight in Homo sapiens: 200000 Da (about, gel filtration) [Kavanagh 2006]
pH optimum in Homo sapiens: 7.5 (assay at) [Wiemer 2007, Han 2019]; 7.7 (assay at) [Kavanagh 2006, Zhou 2014]; 7.4 (assay at) [Ohya 2015]
Temperature optimum in Homo sapiens: 37 °C (assay at) [Wiemer 2007, Kavanagh 2006, Ohya 2015]; 22 °C (assay at room temperature) [Zhou 2014]; 23 °C (assay at) [Han 2019]
Crystal structure in Homo sapiens: native protein, 20°C, sitting drop vapour diffusion mthod, mixing of 200 nl of 90 mg/ml protein in 10 mM HEPES, pH 7.5, 500 mM NaCl, 5% glycerol with 100 nl of precipitant solution consisting of 25% PEG 3350, 200 mM magnesium formate, pH 5.5, and equilibration against 0.1 ml of the precipitant solution, selenomethionine-labeled protein by suspending a 0.003 ml drop containing 26 mg/ml protein, 333 mM NaCl, 0.67 mM MgCl2, 0.67 mM GGPP, 3% glycerol, 15% 2-methyl-2,4-pentanediol, 1.7% PEG 10,000, 6.7 mM HEPES, pH 7.5, over a 1 ml reservoir containing 45% 2-methyl-2,4-pentanediol, and 5% PEG 10000, X-ray diffraction structure determination and analysis at 2.7-2.8 A resolution [Kavanagh 2006]; hanging drop method. Structures of a series of n-alkyl and dialkenyl bisphosphonates bound to GGPPS. The binding modes seen crystallographically can be well predicted computationally, facilitating the development of quantitative structure-activity models [K-M Chen 2008]; sitting drop vapor diffusion method at 19°C. 2.2 A crystal structure of hGGPPS in complex with ibandronate [Lisnyansky 2019]
Cloning in Homo sapiens: expression in Escherichia coli strain BL21 [Wiemer 2007]; expression of N-terminally His-tagged enzyme in Escherichia coli [Kavanagh 2006]; expression in BL21 gold bacteria [Wiemer 2008]; expression in Escherichia coli [Miyagi 2007]
Purification in Homo sapiens: recombinant N-terminally His-tagged enzyme from Escherichia coli, the His-tag is cleaved of by TEV [Kavanagh 2006]

References:
[Szabo 2002] Szabo, C.M.; Matsumura, Y.; Fukura, S.; Martin, M.B.; Sanders, J.M.; Sengupta, S.; Cieslak, J.A.; Loftus, T.C.; Lea, C.R.; Lee, H.J.; Koohang, A.; Coates, R.M.; Sagami, H.; Oldfield, E. Inhibition of geranylgeranyl diphosphate synthase by bisphosphonates and diphosphates: a potential route to new bone antiresorption and antiparasitic agents (2002), J. Med. Chem., 45, 2185-2196.
[Wiemer 2007] Wiemer, A.J.; Tong, H.; Swanson, K.M.; Hohl, R.J. Digeranyl bisphosphonate inhibits geranylgeranyl pyrophosphate synthase (2007), Biochem. Biophys. Res. Commun., 353, 921-925.
[Kavanagh 2006] Kavanagh, K.L.; Dunford, J.E.; Bunkoczi, G.; Russell, R.G.; Oppermann, U. The crystal structure of human geranylgeranyl pyrophosphate synthase reveals a novel hexameric arrangement and inhibitory product binding (2006), J. Biol. Chem., 281, 22004-22012.
[Wiemer 2008] Wiemer, A.J.; Yu, J.S.; Lamb, K.M.; Hohl, R.J.; Wiemer, D.F. Mono- and dialkyl isoprenoid bisphosphonates as geranylgeranyl diphosphate synthase inhibitors (2008), Bioorg. Med. Chem., 16, 390-399.
[Miyagi 2007] Miyagi, Y.; Matsumura, Y.; Sagami, H. Human geranylgeranyl diphosphate synthase is an octamer in solution (2007), J. Biochem., 142, 377-381.
[K-M Chen 2008] K-M Chen, C.; Hudock, M.P.; Zhang, Y.; Guo, R.T.; Cao, R.; No, J.H.; Liang, P.H.; Ko, T.P.; Chang, T.H.; Chang, S.C.; Song, Y.; Axelson, J.; Kumar, A.; Wang, A.H.; Oldfield, E. Inhibition of geranylgeranyl diphosphate synthase by bisphosphonates: a crystallographic and computational investigation (2008), J. Med. Chem., 51, 5594-5607.
[Dudakovic 2008] Dudakovic, A.; Wiemer, A.J.; Lamb, K.M.; Vonnahme, L.A.; Dietz, S.E.; Hohl, R.J. Inhibition of geranylgeranyl diphosphate synthase induces apoptosis through multiple mechanisms and displays synergy with inhibition of other isoprenoid biosynthetic enzymes (2008), J. Pharmacol. Exp. Ther., 324, 1028-1036.
[Choi 2010] Choi, H.J.; Choi, J.Y.; Cho, S.W.; Kang, D.; Han, K.O.; Kim, S.W.; Kim, S.Y.; Chung, Y.S.; Shin, C.S. Genetic polymorphism of geranylgeranyl diphosphate synthase (GGSP1) predicts bone density response to bisphosphonate therapy in Korean women (2010), Yonsei Med. J., 51, 231-238.
[Wiemer 2011] Wiemer, A.J.; Wiemer, D.F.; Hohl, R.J. Geranylgeranyl diphosphate synthase: an emerging therapeutic target (2011), Clin. Pharmacol. Ther., 90, 804-812.
[Wills 2015] Wills, V.S.; Allen, C.; Holstein, S.A.; Wiemer, D.F. Potent triazole bisphosphonate inhibitor of geranylgeranyl diphosphate synthase (2015), ACS Med. Chem. Lett., 6, 1195-1198.
[Zhou 2014] Zhou, X.; Ferree, S.D.; Wills, V.S.; Born, E.J.; Tong, H.; Wiemer, D.F.; Holstein, S.A. Geranyl and neryl triazole bisphosphonates as inhibitors of geranylgeranyl diphosphate synthase (2014), Bioorg. Med. Chem., 22, 2791-2798.
[Foust 2016] Foust, B.J.; Allen, C.; Holstein, S.A.; Wiemer, D.F. A new motif for inhibitors of geranylgeranyl diphosphate synthase (2016), Bioorg. Med. Chem., 24, 3734-3741.
[Ohya 2015] Ohya, N.; Ichijo, T.; Sato, H.; Nakamura, T.; Yokota, S.; Sagami, H.; Nagaki, M. Specificity of geranylgeranyl diphosphate synthase for homoallylic substrate analogs (2015), J. Mol. Catal. B, 120, 179-182.
[Wang 2018] Wang, X.; Xu, W.; Zhan, P.; Xu, T.; Jin, J.; Miu, Y.; Zhou, Z.; Zhu, Q.; Wan, B.; Xi, G.; Ye, L.; Liu, Y.; Gao, J.; Li, H.; Lv, T.; Song, Y. Overexpression of geranylgeranyl diphosphate synthase contributes to tumour metastasis and correlates with poor prognosis of lung adenocarcinoma (2018), J. Cell. Mol. Med., 22, 2177-2189 .
[Lacbay 2018] Lacbay, C.M.; Waller, D.D.; Park, J.; Gomez Palou, M.; Vincent, F.; Huang, X.F.; Ta, V.; Berghuis, A.M.; Sebag, M.; Tsantrizos, Y.S. Unraveling the prenylation-cancer paradox in multiple myeloma with novel geranylgeranyl pyrophosphate synthase (GGPPS) inhibitors (2018), J. Med. Chem., 61, 6904-6917 .
[Han 2019] Han, S.; Li, X.; Xia, Y.; Yu, Z.; Cai, N.; Malwal, S.R.; Han, X.; Oldfield, E.; Zhang, Y. Farnesyl pyrophosphate synthase as a target for drug development discovery of natural-product-derived inhibitors and their activity in pancreatic cancer cells (2019), J. Med. Chem., 62, 10867-10896 .
[Lisnyansky 2019] Lisnyansky, M.; Yariv, E.; Segal, O.; Marom, M.; Loewenstein, A.; Ben-Tal, N.; Giladi, M.; Haitin, Y. Metal coordination is crucial for geranylgeranyl diphosphate synthase-bisphosphonate interactions a crystallographic and computational analysis (2019), Mol. Pharmacol., 96, 580-588 .